Organism: Brucella abortus (strain S19)

Member: S-adenosylmethionine:tRNA ribosyltransferase-isomerase, gene queA (BAbS19_I10350), UniProt B2S5U5, EC 2.4.99.17
  7-aminomethyl-7-carbaguanosine(34) in tRNA + S-adenosyl-L-methionine = epoxyqueuosine(34) in tRNA + adenine + L-methionine + 2 H(+) [RHEA:32155]
  Location: Cytoplasm
  Function: Transfers and isomerizes the ribose moiety from AdoMet to the 7-aminomethyl group of 7-deazaguanine (preQ1-tRNA) to give epoxyqueuosine (oQ-tRNA).
  Evidence for the pathway: by sequence model
Member: NADPH-dependent 7-cyano-7-deazaguanine reductase, gene queF (BAbS19_I11220), UniProt B2S630, EC 1.7.1.13
  7-aminomethyl-7-carbaguanine + 2 NADP(+) = 7-cyano-7-carbaguanine + 2 NADPH + 3 H(+) [RHEA:13409]
  Location: Cytoplasm
  Evidence for the pathway: by sequence model

Pathway: tRNA-queuosine biosynthesis (trna modification) in Brucella abortus (strain S19).
